Reaction: O2 + p-Chlorobenzyl alcohol <-> H2O2 + 4-Chlorobenzaldehyde (SABIO-RK)
MetaNetX Reaction: MNXR129602

Pleurotus eryngii: aryl-alcohol oxidase (EC 1.1.3.7).
  - O2 + p-Chlorobenzyl alcohol => 4-Chlorobenzaldehyde + H2O2; rate law Michaelis-Menten; recombinant; pH 6, 24 °C; kcat/Km(p-Chlorobenzyl alcohol) 3.98e+05 ± 3.2e+04 M^-1 s^-1, Km(p-Chlorobenzyl alcohol) 0.000132 ± 6e-06 M, kcat 51 ± 1 s^-1, concentration(p-Chlorobenzyl alcohol) 0 to 0.008 M
Also curated for: Pleurotus eryngii EC 1.1.3.7 aryl-alcohol oxidase (PMID 15813702).